MNXR167389: reaction in the MetaNetX namespace

Reaction: octanoyl-CoA + 1-hexadecanoyl-sn-glycero-3-phosphocholine = 1-hexadecanoyl-2-octanoyl-sn-glycero-3-phosphocholine + CoA
Mass and charge balanced.
Compounds:
- octanoyl-CoA (MNXM1093479; chebi:57386), C29H46N7O17P3S, charge -4, SMILES CCCCCCCC(=O)SCCNC(=O)CCNC(=O)[C@H](O)C(C)(C)COP(=O)([O-])OP(=O)([O-])OC[C@H]1O[C@@H](N2C=NC3=C2N=CN=C3N)[C@H](O)[C@@H]1OP(=O)([O-])[O-]
- 1-hexadecanoyl-sn-glycero-3-phosphocholine (MNXM1107742; chebi:72998), C24H50NO7P, charge 0, SMILES CCCCCCCCCCCCCCCC(=O)OC[C@@H](O)COP(=O)([O-])OCC[N+](C)(C)C
- 1-hexadecanoyl-2-octanoyl-sn-glycero-3-phosphocholine (MNXM146808; chebi:75302), C32H64NO8P, charge 0, SMILES CCCCCCCCCCCCCCCC(=O)OC[C@H](COP(=O)([O-])OCC[N+](C)(C)C)OC(=O)CCCCCCC
- CoA (MNXM727276; chebi:57287), C21H32N7O16P3S, charge -4, SMILES CC(C)(COP(=O)([O-])OP(=O)([O-])OC[C@H]1O[C@@H](N2C=NC3=C2N=CN=C3N)[C@H](O)[C@@H]1OP(=O)([O-])[O-])[C@@H](O)C(=O)NCCC(=O)NCCS

The same reaction in each source database:
- Rhea 37859: octanoyl-CoA + 1-hexadecanoyl-sn-glycero-3-phosphocholine = 1-hexadecanoyl-2-octanoyl-sn-glycero-3-phosphocholine + CoA
